enabled by fzd4 Drer
Organism: Danio rerio
Type: Gene Ontology causal activity model
Gene products: fzd4

Activities:
1. activity of fzd4 [PMID 31566834]
   is causally upstream of or within retina homeostasis [PMID 31566834]
2. activity of fzd4 [PMID 31566834]
   is causally upstream of or within retina vasculature development in camera-type eye [PMID 31566834]